microRNA: rno-miR-674-3p
Species: Rattus norvegicus
Database: miRTarBase
Content: experimentally tested microRNA to target interactions; genes are those of the organism named

Repressed targets with strong evidence (2):
- Gas5 (growth arrest specific 5): Immunohistochemistry (IHC), Luciferase reporter assay, Western blotting (site AUGUCCUGUGCCACUUAGUGA); PMID 34098562
- Sgk1 (serum/glucocorticoid regulated kinase 1): Immunohistochemistry (IHC), Luciferase reporter assay, Western blotting (site GAGACGCACCUUGGUCUCAGUGA); PMID 34098562
